Organism: Homo sapiens

Complexes listed under this subunit:
1. [this subunit] x2 [PDB; PDB:7n4v, PDB:7n4u]

Subunit: NPC1L1